Compound: trans-2-Enoyl-OPC6-CoA
KEGG compound C16332

Properties:
* Formula: C37H58N7O18P3S
* Exact mass: 1013.2772
* Mol weight: 1013.88

Reactions:
* OPC6-CoA + FAD <=> trans-2-Enoyl-OPC6-CoA + FADH2 (R07892, EC 1.3.3.6)
* 3-Hydroxy-OPC6-CoA <=> trans-2-Enoyl-OPC6-CoA + H2O (R07893, EC 4.2.1.17, 4.2.1.74)

Pathways:
* alpha-Linolenic acid metabolism (map00592)
* Metabolic pathways (map01100)
* Biosynthesis of secondary metabolites (map01110)

Modules:
* Jasmonic acid biosynthesis (M00113)

Classification:
* Lipids > FA  Fatty acyls > FA07 Fatty esters > FA0705 Fatty acyl CoAs

Cross-references:
* PubChem: 47205640
* ChEBI: 80453
* LIPIDMAPS: LMFA07050381
* J-GLOBAL: J2.801.821E
